HNRNPLL (Homo sapiens): relations recorded in Comparative Toxicogenomics Database
Pathway Commons computed the links between genes from records about chemicals. Many just mean that two genes share a chemical or a treatment in the cited papers.

HNRNPLL has its expression controlled by FGF2 [PMID 37664457]; NOG [PMID 27188386].
HNRNPLL has its state changed by OGA.
HNRNPLL is affected by 4,4'-sulfonyldiphenol [PMID 31601247]; 4-(ethoxymethylene)-2-phenyloxazol-5-one [PMID 21404309, 23999411]; FR900359 [PMID 37730182]; all-trans-retinoic acid [PMID 33167477]; benzene [PMID 20359517]; bortezomib [PMID 20977926]; cadmium atom [PMID 35301059]; caffeine [PMID 35688186]; coumarin [PMID 35688186]; dichloromethane [PMID 20359517]; dorsomorphin [PMID 27188386]; enzyme inhibitor [PMID 23301498]; ethylbenzene [PMID 20359517]; gold molecular entity [PMID 34973136]; ivermectin [PMID 32959892]; o-xylene [PMID 20359517]; perfluorooctane-1-sulfonic acid [PMID 25812627]; perfluorooctanoic acid [PMID 25812627]; quercetin [PMID 35688186]; ribonucleotide; sodium arsenite [PMID 28595984]; sodium dodecyl sulfate [PMID 31734321]; toluene [PMID 20359517]; trichloroethene [PMID 20359517]; trichostatin A [PMID 24935251, 26272509, 27188386].
HNRNPLL is affected by valproic acid [PMID 23179753, 25979313, 27188386, 29154799].